MNXR111548: 7-methylxanthine:oxygen oxidoreductase (demethylating)

Reaction: NADH (MNXM10) + H(+) (MNXM1) + 7-methylxanthine (MNXM628) + O2 (MNXM735438) = formaldehyde (MNXM1364673) + xanthine (MNXM174) + NAD(+) (MNXM8) + H2O (WATER)
Mass and charge balanced.
Compounds:
- NADH (MNXM10; chebi:57945), C21H27N7O14P2, charge -2, SMILES NC(=O)C1=CN([C@@H]2O[C@H](COP(=O)([O-])OP(=O)([O-])OC[C@H]3O[C@@H](N4C=NC5=C4N=CN=C5N)[C@H](O)[C@@H]3O)[C@@H](O)[C@H]2O)C=CC1
- H(+) (MNXM1; mnx:PROTON), H, charge 1, SMILES [H+]
- 7-methylxanthine (MNXM628; chebi:48991), C6H6N4O2, charge 0, SMILES CN1C=NC2=C1C(=O)NC(=O)N2
- O2 (MNXM735438; chebi:15379), O2, charge 0, SMILES O=O
- formaldehyde (MNXM1364673; chebi:16842), CH2O, charge 0, SMILES [H]C([H])=O
- xanthine (MNXM174; chebi:17712), C5H4N4O2, charge 0, SMILES O=C1NC(=O)C2=C(NC=N2)N1
- NAD(+) (MNXM8; chebi:57540), C21H26N7O14P2, charge -1, SMILES NC(=O)C1=CC=C[N+]([C@@H]2O[C@H](COP(=O)([O-])OP(=O)([O-])OC[C@H]3O[C@@H](N4C=NC5=C4N=CN=C5N)[C@H](O)[C@@H]3O)[C@@H](O)[C@H]2O)=C1
- H2O (WATER; mnx:WATER), H2O, charge 0, SMILES [H]O[H]
EC numbers: 1.14.13.128 (7-methylxanthine demethylase)

The same reaction in each source database:
- KEGG R07965 (7-methylxanthine:oxygen oxidoreductase (demethylating)): 7-Methylxanthine + NADH + H+ + Oxygen <=> Xanthine + NAD+ + Formaldehyde + H2O
- Rhea 30311: 7-methylxanthine + NADH + O2 + H(+) = xanthine + formaldehyde + NAD(+) + H2O
- ModelSEED rxn07755 (7-methylxanthine:oxygen oxidoreductase (demethylating); 7-methylxanthine demethylase; R07965; heteroxanthine demethylase (NADH); heteroxanthine demethylase (NADPH)): NADH + O2 + H+ + 7-Methylxanthine = H2O + NAD + Formaldehyde + XAN
- VMH 7MXTHNOR: O2 + h + Nicotinamide adenine dinucleotide - reduced + 7-Methylxanthine => Water + Nicotinamide adenine dinucleotide + formaldehyde + Xanthine
